AT1G53520, fatty-acid-binding protein 3 (Arabidopsis thaliana)

Lipid-related gene in the LIPID MAPS Proteome Database (LMP010225). Gene ID 841787. UniProt Q9C8L2.

Synonyms: F22G10.11
Alternate names: fatty-acid-binding protein 3
Disruption Phenotype: Embryo lethal. {ECO:0000269 PubMed:22622584}.
Function: Fatty-acid-binding protein. Interacts with most fatty acids tested and has maximal relative affinity for C16:0.
Similarity: Belongs to the chalcone isomerase family. {ECO:0000305}.
Subcellular Location: Plastid, chloroplast stroma {ECO:0000269 PubMed:22622584}.
Tissue Specificity: Expressed in developing cotyledons, young seedlings, roots, seeds, embryos, macrospores, preanthesis and tapetum. Restricted to developing and reproductive tissues. {ECO:0000269 PubMed:22622584}.
GO function: chalcone isomerase activity (IEA); fatty acid binding (IPI)
GO process: fatty acid metabolic process (IMP); flavonoid biosynthetic process (IEA)
GO component: chloroplast (IDA); chloroplast stroma (IDA)
Domains: Chalcone isomerase; Chalcone isomerase, 3-layer sandwich